Intratumoural fibroblast heterogeneity in pDaC
Pancreatic cancer stroma: an update on therapeutic targeting strategies. Abdel N. Hosein, et al. Nat Rev Gastroenterol Hepatol. ;17(8):487-505. PMC8284850, F5

Protumour inflammatory cancer-associated fibroblasts (iCAFs) and antitumour myofibroblastic cancer-associated fibroblasts (myCAFs) are produced when resident pancreatic fibroblasts receive paracrine and cell-contact cues from pancreatic ductal adenocarcinoma (PDAC) cells, respectively , within the tumour microenvironment. Tumour cell-derived IL-1α aids in the generation of iCAFs, which secrete LIF and propagate the iCAF phenotype. IL-1β also acts to maintain the iCAF phenotype through autocrine signalling. iCAFs upregulate a host of inflammatory cytokines, such as IL-6 and granulocyte colony-stimulating factor (G-CSF), in addition to contributing to local collagen deposition. Putative markers for iCAFs are platelet derived growth factor receptor-α (PDGFRα) and CXCL12. When IL-1 receptor (IL-1R) is activated by IL-1 ligands, IL-1 receptor-associated kinase 4 (IRAK4) is also activated, which in turn leads to the activation of IKKβ. These events lead to the liberation of nuclear factor-κB (NF-κB) from inhibitory proteins, enabling it to translocate to the nucleus where it acts as a transcription factor for a host of inflammatory genes that drive the iCAF phenotype,. iCAFs have also been shown to signal through the JAK–STAT signalling pathway. Cell contact between PDAC cells and juxtatumoural fibroblasts generates myCAFs through transforming growth factor-β (TGFβ) signalling. Putative markers for myCAFs are fibroblast-specific protein 1 (FSP1) and/or α-smooth muscle actin (αSMA). Mesenchymal stem cell-derived cancer-associated fibroblasts (mscCAFs) are recruited from the bone marrow and produce granulocyte–macrophage colony-stimulating factor (GM-CSF) locally in the tumour microenvironment, contributing to polarization of macrophages towards an immunosuppressive phenotype and blunting of a robust T cell response against the tumour. mscCAFs are positive for CD44, CD49, CD73 and CD90. Lastly , major histocompatibility complex (MHC) class II-expressing CAFs (apCAFs) have demonstrated the ability to present antigen to CD4+ T cells. Shh, sonic hedgehog.

Possible Homo sapiens genes, matched automatically to the figure's text: LIF, SHH, CD4, IL13, IRAK4, CXCL12, PDGFRA, CD44, STAT1, STAT3
Possible Mus musculus genes, matched automatically to the figure's text: Lif, Shh, Cd4, Il13, Irak4, Cxcl12, Pdgfra, Caf, Cd44, Stat1, Stat3
